# Catecholamine adrenergic receptor agonist
KEGG drug group DG01951

Class
  Cardiovascular agent

Members
  Isoprenaline
  D08090  Isoprenaline (INN)
  D01390  Isoproterenol hydrochloride (USP); dl-Isoprenaline hydrochloride (JAN)  <JP/US>
  D02066  Isoproterenol sulfate (USP); Isoprenaline sulfate (JAN)
  D02150  l-Isoprenaline hydrochloride (JP19)  <JP>
  Norepinephrine
  D00076  Noradrenaline (JP19); Norepinephrine (INN)  <JP>
  D05206  Norepinephrine bitartrate (USP)  <US>
  D08284  Norepinephrine hydrochoride
  D09794  Norepinephrine hydrochloride (JAN)
  Dobutamine
  D03879  Dobutamine (USAN/INN)
  D00632  Dobutamine hydrochloride (JP19/USP)  <JP/US>
  D03880  Dobutamine lactobionate (USAN)
  D03881  Dobutamine tartrate (USAN)
  Dopexamine
  D03891  Dopexamine (USAN/INN)
  D03892  Dopexamine hydrochloride (USAN)
  D02976  Arbutamine hydrochloride (USAN)
  Epinephrine
  D00095  Epinephrine (USP/INN); Adrenaline (JP19)  <JP/US>
  D00996  Epinephrine hydrochloride (JAN)
  D02149  Epinephrine bitartrate (USP); Adrenaline bitartrate (JAN)  <US>
  Methyldopa (levorotatory)
  D08205  Methyldopa (INN)
  D00405  Methyldopa (USP); Methyldopa hydrate (JP19)  <JP/US>
  D05730  Rimiterol hydrobromide (USAN)
  Hexoprenaline
  D08039  Hexoprenaline (INN)
  D02396  Hexoprenaline sulfate (USAN)
  Isoetharine
  D04625  Isoetharine (USP); Isoetarine (INN)
  D02093  Isoetharine hydrochloride (USP)
  D04626  Isoetharine mesylate (USP)
  Bitolterol
  D07534  Bitolterol (INN)
  D00684  Bitolterol mesylate (USAN); Bitolterol mesilate (JAN)
  Adrenalone
  D02774  Adrenalone (USAN/INN)
  D07560  Adrenalone hydrochloride
  Dipivefrine
  D02349  Dipivefrin (USAN); Dipivefrine (INN)
  D01017  Dipivefrin hydrochloride (USP); Dipivefrine hydrochloride (JAN)
  D02614  Denopamine (JAN/INN)  <JP>
  Racepinephrine
  D05688  Racepinephrine (USP/INN)
  D05689  Racepinephrine hydrochloride (USP)
  D02388  Levonordefrin (USP); Corbadrine (INN)
  D03587  Colterol mesylate (USAN)
  D04708  Levdobutamine lactobionate (USAN)
